Pharmacological Inhibition of HMGB1 Prevents Muscle Wasting
Pharmacological Inhibition of HMGB1 Prevents Muscle Wasting. Lu Li, et al. Front Pharmacol. 2021;12:731386. PMC8637759, F9

Schematic diagram describing the role of HMGB1. Schematic diagram describing the mechanism of HMGB1 mediated muscle wasting though TLR4/NF-κB signaling pathway.

Text mining of the figure suggests these Homo sapiens genes: HMGB1, IL6, TNF
